Organism: Homo sapiens
Assembly: Heterotrimer

Components:
1. IFNA6 (Interferon alpha-6, UniProt P05013), 1 copy
2. IFNAR1 (Interferon alpha/beta receptor 1, UniProt P17181), 1 copy
3. IFNAR2 (Interferon alpha/beta receptor 2, UniProt P48551), 1 copy

Evidence: biological system reconstruction evidence based on paralogy evidence used in manual assertion (ECO:0005546)
References: PMID 30936491, PMID 23046138

Complex: Interferon alpha receptor-ligand complex, IFNA6 variant
Complex Portal accession: CPX-6000
Also called: Type I IFN receptor-ligand complex; IFNAR complex; Interferon alpha beta receptor-ligand complex; Type I interferon receptor-ligand complex

Receptor-ligand complex whose formation is triggered in response to viruses, bacteria or microbial nucleic acids to engage downstream signalling pathways that activate innate and adaptive immune responses. Following complex assembly TYK2 (P29597) and/or members of the JAK family of tyrosine-protein kinases are activated by reciprocal transphosphorylation. Subsequently, they phosphorylate several tyrosine residues in the membrane-distal, intracellular domains of IFNAR1 and IFNAR2, which, in turn, recruit further effector proteins that propagate downstream signalling.

Properties: There are three different types of IFNs (I–III), and the type I IFNs are the largest family. It can be divided into five classes (IFN-alpha, beta, epsilon, kappa and omega), of which IFN-alpha can be further divided into 12 subtypes (IFNA1,2,4,5,6,7,8,10,14,16,17,21). IFNAR1 and IFNAR2 are present as monomers at the plasma membrane of unstimulated cells. Upon stimulus induction (e.g. viral infection), type I IFNs bind IFNAR1 and IFNAR2 triggering the formation of an active signalling complex.

Gene Ontology: type I interferon signaling pathway (GO:0060337); type I interferon receptor activity (GO:0004905); cellular response to virus (GO:0098586); protein tyrosine kinase activity (GO:0004713)